MNXR200565: reaction in the MetaNetX namespace

Reaction: an amine [side 1] = an amine [side 2]
Mass and charge balanced. Transport between compartments.
Compounds:
- an amine (MNXM735855; metacycM:All-Amines), N*4, charge 1, SMILES [*][N+]([*])([*])[*]

The same reaction in each source database:
- MetaCyc RXN0-7244: an amine [inside] <=> an amine [outside]
